MNXR202086: reaction in the MetaNetX namespace

Reaction: 2 (S)-lactate (MNXM1371363) [side 1] + prostaglandin E2 (MNXM661) [side 2] = 2 (S)-lactate (MNXM1371363) [side 2] + prostaglandin E2 (MNXM661) [side 1]
Mass and charge balanced. Transport between compartments.
Compounds:
- (S)-lactate (MNXM1371363; chebi:16651), C3H5O3, charge -1, SMILES C[C@H](O)C(=O)[O-]
- prostaglandin E2 (MNXM661; chebi:606564), C20H31O5, charge -1, SMILES CCCCC[C@H](O)/C=C/[C@H]1[C@H](O)CC(=O)[C@@H]1C/C=C\CCCC(=O)[O-]

The same reaction in each source database:
- Rhea 74383: prostaglandin E2(out) + 2 (S)-lactate(in) = prostaglandin E2(in) + 2 (S)-lactate(out)
